Disease: Rubinstein-Taybi syndrome
KEGG disease H00504
Category: Congenital malformation

Rubinstein-Taybi syndrome (RSTS) is an autosomal dominant disorder with distinctive facial features, broad thumbs and toes, and mental retardation. Mutations in CREBBP and EP300 have been reported in the syndrome.

Genes:
- (RSTS1) CREBBP (CREB binding lysine acetyltransferase)
- (RSTS2) EP300 (EP300 lysine acetyltransferase)

Pathways:
- Notch signaling pathway (hsa04330)
- FoxO signaling pathway (hsa04068)

Networks:
- Epigenetic regulation by Polycomb complexes (nt06523)

Classification:
- Human diseases in ICD-11 classification > 20 Developmental anomalies > Multiple developmental anomalies or syndromes > LD2F  Syndromes with multiple structural anomalies, without predominant body system involvement
- Pathway-based classification of diseases > Cellular process > nt06523  Epigenetic regulation by Polycomb complexes

Cross-references:
- ICD-11: LD2F.1Y
- MeSH: D012415
- OMIM: 180849 613684

References:
- Petrij F et al. Rubinstein-Taybi syndrome caused by mutations in the transcriptional co-activator CBP. Nature 376:348-51 (1995) PMID:7630403 [CREBBP]
- Bartholdi D et al. Genetic heterogeneity in Rubinstein-Taybi syndrome: delineation of the phenotype of the first patients carrying mutations in EP300. J Med Genet 44:327-33 (2007) PMID:17220215 [EP300]
- Bartsch O et al. DNA sequencing of CREBBP demonstrates mutations in 56% of patients with Rubinstein-Taybi syndrome (RSTS) and in another patient with incomplete RSTS. Hum Genet 117:485-93 (2005) doi:10.1007/s00439-005-1331-y
- Roelfsema JH and Peters DJ. Rubinstein-Taybi syndrome: clinical and molecular overview. Expert Rev Mol Med 9:1-16 (2007) doi:10.1017/S1462399407000415
